Left side:
- (6Z,9Z,12Z)-octadecatrienoate [γ-linolenate]: CHEBI:32391; formula C18H29O2, charge -1; SMILES CCCCC/C=C\C/C=C\C/C=C\CCCCC(=O)[O-]
- O2 [dioxygen]: CHEBI:15379; formula O2, charge 0; SMILES O=O
Right side:
- (9R)-hydroperoxy-(6Z,10E,12Z)-octadecatrienoate [9(R)-HPO(6Z,10E,12Z)TrE(1−)]: CHEBI:747859; formula C18H29O4, charge -1
Status: approved, chemically balanced.

Literature: PMID:26438098

These participants make up RHEA:89555: (6Z,9Z,12Z)-octadecatrienoate + O2 = (9R)-hydroperoxy-(6Z,10E,12Z)-octadecatrienoate
